Organism: Pygathrix nemaeus (Red-shanked douc langur) (Simia nemaeus)

Member: Tripartite motif-containing protein 5, gene TRIM5, UniProt Q5D7I9, EC 2.3.2.27
  S-ubiquitinyl-[E2 ubiquitin-conjugating enzyme]-L-cysteine + [acceptor protein]-L-lysine = [E2 ubiquitin-conjugating enzyme]-L-cysteine + N(6)-ubiquitinyl-[acceptor protein]-L-lysine.
  Location: Cytoplasm. Nucleus

Pathway: protein ubiquitination (protein modification) in Pygathrix nemaeus (Red-shanked douc langur) (Simia nemaeus).
